PP242
organism not stated, Comparative Toxicogenomics Database, MeSH C572919

PP242 results in decreased activity of protein:
- MTOR (PMID 21322566)
